alpha-Linolenic acid metabolism (pathway)

ModelSEED model template for archaea, version 6. Each reaction is followed by the functional roles that bring it into a model.

NADP + OPC-8:0 <=> NADPH + H+ + 12-OPDA (rxn02441; conditional)
S-Adenosyl-L-methionine + Jasmonate <=> S-Adenosyl-homocysteine + Methyl jasmonate (rxn04012; conditional)
O2 + Linolenate => 9(S)-HPOT (rxn07654; conditional)
9(S)-HPOT <=> H2O + 9,10-EOT (rxn07655; conditional)
9,10-EOT <=> 10-OPDA (rxn07656; gapfilling)
O2 + Linolenate => 13(S)-HPOT (rxn07659; conditional)
13(S)-HPOT <=> H2O + 12,13(S)-EOT (rxn07653; conditional)
12,13(S)-EOT <=> 12-OPDA (rxn02442; conditional)
ATP + CoA + OPC-8:0 => PPi + AMP + OPC8-CoA (rxn07677; conditional)
3-Hydroxy-OPC8-CoA <=> H2O + trans-2-Enoyl-OPC8-CoA (rxn07679; conditional)
FAD + H+ + OPC8-CoA <=> FADH2 + trans-2-Enoyl-OPC8-CoA (rxn07678; conditional)
NAD + 3-Hydroxy-OPC8-CoA <=> NADH + H+ + 3-Oxo-OPC8-CoA (rxn07680; conditional)
Acetyl-CoA + OPC6-CoA => CoA + 3-Oxo-OPC8-CoA (rxn07681; conditional)
3-Hydroxy-OPC6-CoA <=> H2O + trans-2-Enoyl-OPC6-CoA (rxn07683; conditional)
FAD + H+ + OPC6-CoA <=> FADH2 + trans-2-Enoyl-OPC6-CoA (rxn07682; conditional)
NAD + 3-Hydroxy-OPC6-CoA <=> NADH + H+ + 3-Oxo-OPC6-CoA (rxn07684; conditional)
Acetyl-CoA + OPC4-CoA => CoA + 3-Oxo-OPC6-CoA (rxn07685; conditional)
3-Hydroxy-OPC4-CoA <=> H2O + trans-2-Enoyl-OPC4-CoA (rxn07687; conditional)
FAD + H+ + OPC4-CoA <=> FADH2 + trans-2-Enoyl-OPC4-CoA (rxn07686; conditional)
NAD + 3-Hydroxy-OPC4-CoA <=> NADH + H+ + 3-Oxo-OPC4-CoA (rxn07688; conditional)
Acetyl-CoA + (+)-7-Isojasmonic acid CoA => CoA + 3-Oxo-OPC4-CoA (rxn07689; conditional)
H2O + (+)-7-Isojasmonic acid CoA => CoA + 2 H+ + (+)-7-Isojasmonic acid (rxn07692; conditional)
9(S)-HPOT <=> H2O + Colnelenic acid (rxn07657; conditional)
9(S)-HPOT <=> 9-Oxononanoic acid + 3,6-Nonadienal (rxn07658; gapfilling)
13(S)-HPOT <=> 3-Hexenal + 12-Oxo-9(Z)-dodecenoic acid (rxn07660; gapfilling)
12-Oxo-9(Z)-dodecenoic acid <=> Traumatin (rxn07662; conditional)